Picric Acid Family degradation pathway (EAWAG Biocatalysis/Biodegradation Database)

Picric acid (2,4,6-Trinitrophenol), a derivative of phenol, is a yellow solid. Picric acid is mainly used in manufacture of explosives and as an intermediate in dye manufacturing. Both 2,4,6-trinitrophenol and 2,4-dinitrophenol are found in the waste streams released into the environment by aniline production plants.
The three nitro groups of picric acid create a highly positive redox potential that is susceptible to reductive rather than oxidative processes. An initial reductive attack on the aromatic ring converts picric acid to the hydride-TNP Meisenheimer complex. In Rhodococcus (opacus) erythropolis HL PM-1 (Lenke et al., 1992), Nocardioides sp. strain CB 22-2 (Behrend and Heesche-Wagner, 1999) and Nocardioides simplex (formerly Arthrobacter) FJ2-1A, (Ebert et al., 1999) elimination of nitrite is thought to proceed through this intermediate. However, Rieger et al. (1999) states this elimination requires an unlikely C-3 to C-2 hydrogen migration. Studies show that C-2 protonation of the hydride species occurs readily at physiological pH and suggests the protonated hydride complex is the reactive intermediate for nitrite elimination to 2-dinitrophenol. Reduction of the aromatic nucleus in 2,4-DNP forms the hydride-DNP Meisenheimer complex.
A second pathway involves a two component enzyme system which catalyzes two hydration reactions of picric acid to form a dihydride Meisenheimer-complex (Heiss et al. 2002). The nitro form of this dihydride complex remains as a dead-end metabolite; the aci form undergoes elimination of nitrite, after which the two metabolic pathways of picric acid merge (Ebert et al., 2001). The enzyme catalyzing denitration of the dihydride Meisenheimer-complex of picric acid to form the hydride Meisenheimer-complex of 2,4-dinitrophenol and also the hydrolase enzyme for subsequent reaction have been recently purified (Hofmann et al., 2004). It has been known for more than a decade that 4,6-dinitrohexanoate undergoes further mineralization, with a minor amount remaining as a dead-end metabolite (Lenke et al., 1992). However the further metabolites have not yet been identified.

Reactions in order from the starting compound:
1. 2,4,6-Trinitrophenol ([O-]c1c(cc(cc1[N+]([O-])=O)[N+]([O-])=O)[N+]([O-])=O) + H- => TNP Hydride Meisenheimer complex ([O-][N+]([O-])=C1CC(C(=O)C(=C1)[N+]([O-])=O)=[N+]([O-])[O-]); catalysed by hydride transferase 2 (EC 1.3.99.-); rule bt0304: 2,4-Dinitrophenol derivative to 2,4-Dinitrophenol hydride complex derivative; reference: Heiss G, Hofmann KW, Trachtmann N, Walters DM, Rouviere P, Knackmuss HJ. Microbiology (2002) 148(Pt 3): 799-806.
2. TNP Hydride Meisenheimer complex ([O-][N+]([O-])=C1CC(C(=O)C(=C1)[N+]([O-])=O)=[N+]([O-])[O-]) + H- => TNP Dihydride Meisenheimer complex (aci form) ([O-][N+]([O-])=C1CC(C(=O)C(C1)=[N+]([O-])[O-])=[N+]([O-])[O-]); catalysed by hydride transferase 1 (EC 1.3.99.-); rule bt0311: 2,4-Dinitrophenol hydride complex derivative to 2,4-Dinitrocyclohexanone derivative; reference: Heiss G, Hofmann KW, Trachtmann N, Walters DM, Rouviere P, Knackmuss HJ. Microbiology (2002) 148(Pt 3): 799-806.
3. TNP Hydride Meisenheimer complex ([O-][N+]([O-])=C1CC(C(=O)C(=C1)[N+]([O-])=O)=[N+]([O-])[O-]) => 2,4-Dinitrophenol ([O-]c1ccc(cc1[N+]([O-])=O)[N+]([O-])=O) + NO2-; catalysed by TNP hydride denitratase (EC 1.7.99.-); reference: Rieger PG, Sinnwell V, Preuss A, Francke W, Knackmuss HJ. J Bacteriol (1999) 181(4): 1189-95.
4. TNP Dihydride Meisenheimer complex (aci form) ([O-][N+]([O-])=C1CC(C(=O)C(C1)=[N+]([O-])[O-])=[N+]([O-])[O-]) => 2,4-DNP Hydride Meisenheimer complex ([O-][N+]([O-])=C1CC(C(=O)C=C1)=[N+]([O-])[O-]) + NO2-; catalysed by TNP dihydride denitratase (EC 1.7.99.-); rule bt0307: 2,4,6-Trinitrophenol dihydride complex derivative to 2,4-Dinitrophenol hydride complex derivative; reference: Hofmann KW, Knackmuss HJ, Heiss G. Appl Environ Microbiol (2004) 70(5): 2854-60.
5. TNP Dihydride Meisenheimer complex (aci form) ([O-][N+]([O-])=C1CC(C(=O)C(C1)=[N+]([O-])[O-])=[N+]([O-])[O-]) => TNP Dihydride Meisenheimer complex (nitro form) ([O-][N+]([O-])=C1CC(CC(C1=O)=[N+]([O-])[O-])[N+]([O-])=O); catalysed by dihydride TNP tautomerase (EC 5.3.2.-); reference: Hofmann KW, Knackmuss HJ, Heiss G. Appl Environ Microbiol (2004) 70(5): 2854-60.
6. 2,4-Dinitrophenol ([O-]c1ccc(cc1[N+]([O-])=O)[N+]([O-])=O) + H- => 2,4-DNP Hydride Meisenheimer complex ([O-][N+]([O-])=C1CC(C(=O)C=C1)=[N+]([O-])[O-]); catalysed by hydride transferase 2 (EC 1.3.99.-); rule bt0304: 2,4,6-Trinitrophenol derivative to 2,4,6-Trinitrophenol hydride complex derivative; reference: Hofmann KW, Knackmuss HJ, Heiss G. Appl Environ Microbiol (2004) 70(5): 2854-60.
7. 2,4-DNP Hydride Meisenheimer complex ([O-][N+]([O-])=C1CC(C(=O)C=C1)=[N+]([O-])[O-]) + H+ + H- + 2 H+ => 2,4-Dinitrocyclohexanone ([O-][N+](=O)C1CCC(=O)C(C1)[N+]([O-])=O); catalysed by hydride transferase 1 (EC 1.3.99.-); via [2,4-Dinitrophenol dihydride Meisenheimer complex]; rule bt0305: 2,4-Dinitrophenol hydride complex derivative to 2,4-Dinitrocyclohexanone derivative; reference: Hofmann KW, Knackmuss HJ, Heiss G. Appl Environ Microbiol (2004) 70(5): 2854-60.
8. 2,4-Dinitrocyclohexanone ([O-][N+](=O)C1CCC(=O)C(C1)[N+]([O-])=O) + OH- => 4,6-Dinitrohexanoate ([O-]C(=O)CCC(CC[N+]([O-])=O)[N+]([O-])=O); catalysed by 2,4-dinitrocyclohexanone hydrolase (EC 3.7.1.-); rule bt0177: 1-Keto-2-nitrocyclohexane derivative to Nitrohexanoate derivative; reference: Hofmann KW, Knackmuss HJ, Heiss G. Appl Environ Microbiol (2004) 70(5): 2854-60.
9. 4,6-Dinitrohexanoate ([O-]C(=O)CCC(CC[N+]([O-])=O)[N+]([O-])=O) => Carbon Dioxide (O=C=O); catalysed by no enzyme named; reference: Lenke H, Pieper DH, Bruhn C, Knackmuss HJ. Appl Environ Microbiol (1992) 58(9): 2928-32.

Text map:
                            2,4,6-Trinitrophenol
                                (Picric Acid)
                         Nocardioides simplex FJ2-1A
                       Rhodococcus erythropolis HL PM-1
                        Nocardioides sp. strain CB22-2
                                      |
                                      |
                                      | hydride
                                      | transferase II
                                      |
                                      v
                                 TNP hydride
                             Meisenheimer complex ----------------------+
                                      |                                 |
                                      |                                 |
                                      | hydride                         | TNP hydride
                                      | transferase I                   | denitrase
                                      |                                 |
                  dihydride TNP       |                                 |
                   tautomerase        v                                 v
   TNP dihydride  <-----------> TNP dihydride                   2,4-Dinitrophenol
Meisenheimer complex         Meisenheimer complex                       |
    (nitro form)                 (aci form)                             |
                                      |                                 |
                                      |                                 | hydride
                                      | TNP dihydride                   | transferase II
                                      | denitrase                       |
                                      |                                 |
                                      v                                 |
                               2,4-DNP hydride <------------------------+
                             Meisenheimer complex
                                      |
                                      |
                                      | hydride
                                      | transferase I
                                      |
                                      v
                              2,4-DNP Dihydride
                             Meisenheimer complex
                                      |
                                      |
                                      | spontaneous
                                      |
                                      |
                                      v
                          2,4-Dinitrocyclohexanone
                                      |
                                      |
                                      | 2,4-dinitrocyclo-
                                      | hexanone hydrolase
                                      |
                                      v
                            4,6-Dinitrohexanoate
                                      |
                                      |
                                      v A
                                      |
                                      |
                                      v
                               Carbon dioxide